CDP-diacylglycerol biosynthesis in Neisseria gonorrhoeae

Class: Phospholipid metabolism

Sub-pathway: CDP-diacylglycerol from sn-glycerol 3-phosphate
Step 2 of 3: 1-acyl-sn-glycerol-3-phosphate acyltransferase, gene plsC, UniProt Q59601, EC 2.3.1.51
  a 1-acyl-sn-glycero-3-phosphate + an acyl-CoA = a 1,2-diacyl-sn-glycero-3-phosphate + CoA [RHEA:19709]
  Location: Cell inner membrane; Peripheral membrane protein
